triphenyltin chloride
Rattus norvegicus, Comparative Toxicogenomics Database, MeSH C012594

Triphenyltin chloride results in increased expression of mRNA:
- Abcc3, Abcg3l4, Acsl1, Acsm2, Acsm5, Aldh1a1, Aldh1a7, Apcdd1, Arrdc3, Btg2, Cers6, Ces2c, Crebrf, Cyp2c6-ps2, Cyp2e1, Dusp6, Egr1, Elovl5, Fmo1, Foxa2, Gadd45b, Gcnt2, Glt1d1, Glul, Gstt3, H1f2, H3f3c, Hmgcr, Hmgcs1, Hspb1, Ier2, Igfbp1, Igfbp2, Jun, Kcnj15, Lepr, Ly75, Meox2, Mmp8, Mt1a, Mt2, Net1, Ogfrl1, Osgin1, Pla2g15, Rgs16, Serpina7, Slc16a10, Slc1a2, Slpi, Sparcl1, Spink1, Trib1, Txnip, Upp2, Wfdc2, Xbp1, Zfp622 (PMID 37156404)

Triphenyltin chloride results in decreased expression of mRNA:
- Acot5, Aldh1l2, Arhgef19, Atp8b3, Bhmt, Cldn1, Crot, Elovl5, Gldc, Gpam, Inhbc, Inhbe, Klrg1, Ldha, Leap2, Mthfr, Mybl1, Noct, Npnt, Reg4, S1pr1, Scd, Sigmar1, Slc34a2, Srebf1, Sstr3, St6galnac4, Tor3a, Ttr, Upb1, Vxn, Ybx2 (PMID 37156404)

Triphenyltin chloride results in increased expression of protein:
- Eif2ak3, Ern1, Rxra (PMID 37156404)

Triphenyltin chloride results in increased activity of protein:
- Hat1 (PMID 15603928)

Interactions in context:
- triphenyltin chloride results in increased expression of and affects the localization of PPARA protein (PMID 37156404)
- triphenyltin chloride results in increased expression of and affects the localization of PPARG protein (PMID 37156404)

Effects on cell and tissue processes:
- triphenyltin chloride affects cholesterol metabolic process, in Liver (PMID 37156404)
- [triphenyltin chloride affects cholesterol metabolic process] which results in increased abundance of Cholesterol, in Liver (PMID 37156404)
- triphenyltin chloride affects glucose metabolic process, in Serum (PMID 37156404)
- [triphenyltin chloride affects glucose metabolic process] which results in decreased abundance of Glucose, in Serum (PMID 37156404)
- triphenyltin chloride results in increased leukocyte migration involved in inflammatory response, in Liver (PMID 37156404)
- triphenyltin chloride affects lipid droplet formation, in Liver (PMID 37156404)
- triphenyltin chloride affects triglyceride metabolic process, in Liver (PMID 37156404)
- triphenyltin chloride affects triglyceride metabolic process, in Serum (PMID 37156404)
- [triphenyltin chloride affects triglyceride metabolic process] which results in decreased abundance of Triglycerides, in Serum (PMID 37156404)
- [triphenyltin chloride affects triglyceride metabolic process] which results in increased abundance of Triglycerides, in Liver (PMID 37156404)
- triphenyltin chloride affects urea metabolic process, in Serum (PMID 37156404)
- [triphenyltin chloride affects urea metabolic process] which results in increased abundance of Urea, in Serum (PMID 37156404)
